Pathway figure: Regulation of transcription by YAP/TAZ transcriptional co-factors and the regulation of YAP/TAZ activity in mammalian cells
Paper: Control of proliferation and cancer growth by the Hippo signaling pathway. Ursula Ehmer, et al. Mol Cancer Res. ;14(2):127-140. PMC4755889, F1
Possible Homo sapiens genes, matched automatically to the figure's text: EGFR, NF2, PDK1, SHH, RHOA, MST1, SAV1, AMOT, LATS1, LATS2, APC, CTNNB1, BIRC5, AREG, MCM6, RUNX2, SMAD2, SMAD3, TBX5, PAX3, ABL1

Caption: An overview of the regulation of transcription by YAP/TAZ transcriptional co-factors and the regulation of YAP/TAZ activity in mammalian cells. YAP/TAZ are downstream mediators of numerous signaling pathways in cells, including from the cell surface. Their transcriptional targets have been involved in the regulation of proliferation and growth, but also cell death and differentiation.
